ProsK, Cytochrome P450 (MITE MITE0000170; genpept WPM83319.1)

Organism: Phaeosphaeria sp. TTI001159
Cluster: Roseopurpurin C, Roseopurpurin D, Roseopurpurin G (MIBiG BGC0003094)
Cofactors: Heme, Fe

Reaction 1: cyclization. Depside bond formation by oxidative ether formation.
  Cc1cc(O)c(C)c(O)c1C(=O)Oc1cc(C)c(C(=O)O)c(O)c1C => Cc1cc(O)c(C)c2c1C(=O)Oc1c(C)c(O)c(C(=O)O)c(C)c1O2 [intermediate]
  reaction SMARTS: [#6:17]-[c:25]1[c:24][c:23](-[#8:19])[c:22](-[#6:16])[c:21](-[#8:18])[c:20]1-[#6:15](=[O:14])-[#8:13]-[c:12]1[c:10][c:9](-[#6:5])[c:8](-[#6:3](-[#8:1])=[O:2])[c:7](-[#8:4])[c:11]1-[#6:6]>>[#6:17]-[c:25]1[c:24][c:23](-[#8:19])[c:22](-[#6:16])[c:21]2-[#8:18]-[c:10]3[c:9](-[#6:5])[c:8](-[#6:3](-[#8:1])=[O:2])[c:7](-[#8:4])[c:11](-[#6:6])[c:12]3-[#8:13]-[#6:15](=[O:14])-[c:20]12
  evidence: Heterologous expression; doi:10.1073/pnas.2310522120

References: doi:10.1073/pnas.2310522120